A biosynthetic gene cluster
Organism: Streptomyces atratus (NCBI taxon 1893)
Biosynthetic class: NRPS, Type I; PKS
Locus: KY173348.1, positions 5862-63617
Annotation: completeness unknown, quality questionable.

Genes, in cluster order
- ASX95222.1 (93 aa, + strand): lactate permease
- ASX95223.1 (105 aa, + strand): IlaA
- ASX95224.1 (353 aa, + strand): IlaB
- ASX95225.1 (267 aa, - strand): IlaC. predicted role: biosynthetic, additional; domains PF00561
- ASX95226.1 (434 aa, + strand): IlaD. predicted role: biosynthetic, additional; domains p450
- ASX95227.1 (4834 aa, + strand): IlaE. predicted role: biosynthetic; domain order PKS_KS(Hybrid-KS) - PKS_PP - PKS_KS(Modular-KS) - PKS_DH - PKS_KR - ACP - PKS_KS(Modular-KS) - PKS_AT - PKS_DH - PKS_ER - PKS_KR - ACP
- ASX95228.1 (247 aa, + strand): IlaF. predicted role: biosynthetic, additional; domain order Thioesterase
- ASX95229.1 (79 aa, + strand): IlaG. predicted role: biosynthetic, additional
- ASX95230.1 (380 aa, + strand): IlaH. predicted role: biosynthetic, additional; domain order Aminotran_1_2
- ASX95231.1 (161 aa, + strand): IlaI
- ASX95232.1 (351 aa, + strand): IlaJ. predicted role: transport
- ASX95233.1 (277 aa, + strand): IlaK. predicted role: transport
- ASX95234.1 (402 aa, + strand): IlaL. predicted role: biosynthetic, additional; domains p450
- ASX95235.1 (420 aa, + strand): IlaM
- ASX95236.1 (394 aa, + strand): IlaN. predicted role: biosynthetic, additional; domains p450
- ASX95237.1 (373 aa, + strand): IlaO. predicted role: biosynthetic; domains indole_PTase
- ASX95238.1 (138 aa, + strand): IlaP
- ASX95239.1 (296 aa, - strand): IlaQ. predicted role: biosynthetic, additional
- ASX95240.1 (399 aa, + strand): IlaR. predicted role: biosynthetic, additional; domains p450
- ASX95241.1 (8022 aa, + strand): IlaS. predicted role: biosynthetic; domain order AMP-binding - PCP - Condensation_LCL - AMP-binding - nMT - PCP - Condensation_LCL - AMP-binding - PCP - Condensation_LCL - AMP-binding - PCP - Condensation_LCL - AMP-binding - nMT - PCP - Condensation_LCL - AMP-binding - PCP - Condensation_LCL - AMP-binding - PCP - Thioesterase
- ASX95242.1 (408 aa, - strand): IlaT

Assembly line
Modules named Unk have no recorded position, so they may be out of order or listed twice.
Module Unk01 on ASX95241.1 (NRPS type1): adenylation selecting 1-(1,1-dimethylallyl)-tryptophan [Knock-out studies; Structure-based inference]
Module Unk02 on ASX95241.1 (NRPS type1): adenylation selecting leucine [Structure-based inference [PMID 28855504]]
Module Unk03 on ASX95241.1 (NRPS type1): adenylation selecting 3-nitrotyrosine [Knock-out studies; Structure-based inference]
Module Unk04 on ASX95241.1 (NRPS type1): adenylation selecting alanine [Structure-based inference [PMID 28855504]]
Module Unk05 on ASX95241.1 (NRPS type1): adenylation selecting leucine [Structure-based inference [PMID 28855504]]
Module Unk06 on ASX95241.1 (NRPS type1): adenylation selecting leucine [Structure-based inference [PMID 28855504]]
Module Unk07 on ASX95241.1 (NRPS type1): adenylation selecting 2S-amino-4-hexenoic acid [Structure-based inference [PMID 28855504]]

References: PMID 28855504

This cluster makes ilamycin B1, ilamycin B2, ilamycin C1, ilamycin C2 and 2 more (MIBiG BGC0001620).

Compounds
- ilamycin B1: C54H77N9O10, 1011.5793 Da; SMILES C/C=C/C[C@H]1C(=O)N[C@H](C(=O)N([C@H](C(=O)N[C@H](C(=O)N[C@H](C(=O)N([C@H](C(=O)N[C@H](C(=O)N1)CC(C)C)CC(C)C)C)C)CC2=CC(=C(C=C2)O)[N+](=O)[O-])CC(C)C)C)CC3=CN(C4=CC=CC=C43)C(C)(C)C=C; bioactivity: antibacterial, cytotoxic; database ids pubchem:101285944
- ilamycin B2: C54H77N9O11, 1027.5743 Da; SMILES C/C=C/C[C@H]1C(=O)N[C@H](C(=O)N([C@H](C(=O)N[C@H](C(=O)N[C@H](C(=O)N([C@H](C(=O)N[C@H](C(=O)N1)CC(C)C)CC(C)C)C)C)CC2=CC(=C(C=C2)O)[N+](=O)[O-])CC(C)C)C)CC3=CN(C4=CC=CC=C43)C(C)(C)[C@H]5CO5; bioactivity: antibacterial, cytotoxic; database ids pubchem:156021420
- ilamycin C1: C54H75N9O12, 1041.5535 Da; SMILES C/C=C/C[C@H]1C(=O)N[C@H](C(=O)N([C@H](C(=O)N[C@H](C(=O)N[C@H](C(=O)N([C@H]2C[C@@H]([C@H](N(C2=O)[C@H](C(=O)N1)CC(C)C)O)C)C)C)CC3=CC(=C(C=C3)O)[N+](=O)[O-])CC(C)C)C)CC4=CN(C5=CC=CC=C54)C(C)(C)[C@H]6CO6; bioactivity: antibacterial, cytotoxic; database ids pubchem:155524533
- ilamycin C2: C54H75N9O12, 1041.5535 Da; SMILES C/C=C/C[C@H]1C(=O)N[C@H](C(=O)N([C@H](C(=O)N[C@H](C(=O)N[C@H](C(=O)N([C@H]2C[C@@H]([C@@H](N(C2=O)[C@H](C(=O)N1)CC(C)C)O)C)C)C)CC3=CC(=C(C=C3)O)[N+](=O)[O-])CC(C)C)C)CC4=CN(C5=CC=CC=C54)C(C)(C)[C@H]6CO6; bioactivity: antibacterial, cytotoxic; database ids pubchem:155545940
- ilamycin D: bioactivity: antibacterial, cytotoxic
- ilamycin E1: C54H75N9O11, 1025.5586 Da; SMILES C/C=C/C[C@H]1C(=O)N[C@H](C(=O)N([C@H](C(=O)N[C@H](C(=O)N[C@H](C(=O)N([C@H]2C[C@@H]([C@H](N(C2=O)[C@H](C(=O)N1)CC(C)C)O)C)C)C)CC3=CC(=C(C=C3)O)[N+](=O)[O-])CC(C)C)C)CC4=CN(C5=CC=CC=C54)C(C)(C)C=C; bioactivity: antibacterial, cytotoxic; database ids pubchem:155560045